Oxidoreductases; Acting on single donors with incorporation of molecular oxygen (oxygenases). The oxygen incorporated need not be derived from O2; With incorporation of one atom of oxygen (internal monooxygenases or internal mixed function oxidases)
Rhea reaction RHEA:87151

Enzyme classification: EC 1.13.12.25, Oxidoreductases; Acting on single donors with incorporation of molecular oxygen (oxygenases). The oxygen incorporated need not be derived from O2; With incorporation of one atom of oxygen (internal monooxygenases or internal mixed function oxidases)
Equation: 2-(hydroxyimino)propanoate + O2 = nitrite + pyruvate + H(+)
Participants:
- 2-(hydroxyimino)propanoate [pyruvate oxime]: CHEBI:57487; formula C3H4NO3, charge -1; SMILES CC(=NO)C(=O)[O-]
- O2 [dioxygen]: CHEBI:15379; formula O2, charge 0; SMILES O=O
- nitrite: CHEBI:16301; formula NO2, charge -1; SMILES O=N[O-]
- pyruvate: CHEBI:15361; formula C3H3O3, charge -1; SMILES CC(=O)C(=O)[O-]
- H(+) [hydron]: CHEBI:15378; formula H, charge 1; SMILES [H+]
Reaction SMILES (left to right): CC(=NO)C(=O)[O-].O=O>>O=N[O-].CC(=O)C(=O)[O-].[H+]
Status: approved, chemically balanced.
Cross-references: MetaCyc RXN-3483
Comment: Published in: Ono, Y., Enokiya, A., Masuko, D., Shoji, K. and Yamanaka, T. Pyruvic oxime dioxygenase from the heterotrophic nitrifier Alcaligenes faecalis: purification, and molecular and enzymatic properties. Plant Cell Physiol. 40 (1999) 47–52. DOI:10.1093/oxfordjournals.pcp.a029473

Literature: PMID:28059164, PMID:39772954, PMID:8674977
